Enzyme class EC 3.1.30.-: Hydrolases > Acting on ester bonds > Endoribonucleases active with either ribo- or deoxyribonucleic acids and producing 5'-phosphomonoesters

Members:

- EC 3.1.30.1: Aspergillus nuclease S1. Endonucleolytic cleavage to 5'-phosphomononucleotide and 5'-phosphooligonucleotide end-products
- EC 3.1.30.2: Serratia marcescens nuclease. Endonucleolytic cleavage to 5'-phosphomononucleotide and 5'-phosphooligonucleotide end-products
